MNXR111522: caffeine:oxygen oxidoreductase (N3-demethylating)

Reaction: formaldehyde + NADP(+) + 1,7-dimethylxanthine + H2O = H(+) + caffeine + O2 + NADPH
Mass and charge balanced.
Compounds:
- formaldehyde (MNXM1364673; chebi:16842), CH2O, charge 0, SMILES [H]C([H])=O
- NADP(+) (MNXM5; chebi:58349), C21H25N7O17P3, charge -3, SMILES NC(=O)C1=CC=C[N+]([C@@H]2O[C@H](COP(=O)([O-])OP(=O)([O-])OC[C@H]3O[C@@H](N4C=NC5=C4N=CN=C5N)[C@H](OP(=O)([O-])[O-])[C@@H]3O)[C@@H](O)[C@H]2O)=C1
- 1,7-dimethylxanthine (MNXM758; chebi:25858), C7H8N4O2, charge 0, SMILES CN1C=NC2=C1C(=O)N(C)C(=O)N2
- H2O (WATER; mnx:WATER), H2O, charge 0, SMILES [H]O[H]
- H(+) (MNXM1; mnx:PROTON), H, charge 1, SMILES [H+]
- caffeine (MNXM680; chebi:27732), C8H10N4O2, charge 0, SMILES CN1C=NC2=C1C(=O)N(C)C(=O)N2C
- O2 (MNXM735438; chebi:15379), O2, charge 0, SMILES O=O
- NADPH (MNXM738702; chebi:57783), C21H26N7O17P3, charge -4, SMILES NC(=O)C1=CN([C@@H]2O[C@H](COP(=O)([O-])OP(=O)([O-])OC[C@H]3O[C@@H](N4C=NC5=C4N=CN=C5N)[C@H](OP(=O)([O-])[O-])[C@@H]3O)[C@@H](O)[C@H]2O)C=CC1
EC numbers: 1.13.12.-; 1.14.13.179 (methylxanthine N(3)-demethylase); 1.14.14.1 (unspecific monooxygenase)

The same reaction in each source database:
- KEGG R07939 (caffeine:oxygen oxidoreductase (N3-demethylating)): Caffeine + NADPH + Oxygen + H+ <=> 1,7-Dimethylxanthine + NADP+ + Formaldehyde + H2O
- ModelSEED rxn07729 (R07939; caffeine N3-demethylase (NADPH); caffeine:oxygen oxidoreductase (N3-demethylating)): NADPH + O2 + H+ + Caffeine = H2O + NADP + Formaldehyde + Paraxanthine
- VMH CFFNOR: Nicotinamide adenine dinucleotide phosphate - reduced + O2 + h + Caffeine => Water + Nicotinamide adenine dinucleotide phosphate + Paraxanthine + formaldehyde
